MNXR197238: reaction in the MetaNetX namespace

Reaction: PMF [side 1] + (S)-allantoin [side 1] = PMF [side 2] + (S)-allantoin [side 2]
Mass and charge balanced. Transport between compartments.
Compounds:
- PMF (MNXM01; mnx:PMF), H, charge 1, SMILES [H+]
- (S)-allantoin (MNXM91795; chebi:15678), C4H6N4O3, charge 0, SMILES NC(=O)N[C@H]1NC(=O)NC1=O

The same reaction in each source database:
- MetaCyc TRANS-RXN0-444: (S)-(+)-allantoin [outside] + H+ [outside] => (S)-(+)-allantoin [inside] + H+ [inside]
- Rhea 28723: (S)-allantoin(in) + H(+)(in) = (S)-allantoin(out) + H(+)(out)
